Relations of Homo sapiens MUCL3 in Comparative Toxicogenomics Database, through Pathway Commons
Gene-to-gene relations here were derived automatically, often by joining two papers through a shared chemical. They need not mean that one gene acts on the other.

MUCL3 has its state changed by CXCL8 [PMID 25435355, 28238931]; HSPA1A [PMID 25435355, 31730894].
MUCL3 is affected by (+)-catechin [PMID 24763279]; CGP 52608 [PMID 28238834]; aflatoxin B1 [PMID 27153756]; aristolochic acid A [PMID 33212167]; atrazine [PMID 22378314]; benzo[a]pyrene [PMID 22316170, 25435355, 27901495]; cadmium atom [PMID 35301059]; cannabidiol [PMID 27918106]; fenfluramine [PMID 22140631]; fulvestrant [PMID 31601247]; gold molecular entity [PMID 34973136]; paracetamol [PMID 26690555]; rotenone [PMID 29955902].
MUCL3 is in a complex with RORA.